Selenocysteinyl-tRNA(Sec) biosynthesis in Staphylococcus aureus (strain Mu50 / ATCC 700699)

Class: Aminoacyl-tRNA biosynthesis

Sub-pathway: L-seryl-tRNA(Sec) from L-serine and tRNA(Sec)
Step 1 of 1: Serine--tRNA ligase, gene serS (SAV0009), UniProt P61083, EC 6.1.1.11
  tRNA(Ser) + L-serine + ATP = L-seryl-tRNA(Ser) + AMP + diphosphate + H(+) [RHEA:12292]
  tRNA(Sec) + L-serine + ATP = L-seryl-tRNA(Sec) + AMP + diphosphate + H(+) [RHEA:42580]
  Location: Cytoplasm
  Evidence for the pathway: by sequence model
